Ubiquinone biosynthesis in Drosophila pseudoobscura pseudoobscura (Fruit fly)

Class: Cofactor biosynthesis

Member: 4-hydroxybenzoate polyprenyltransferase, mitochondrial, gene Coq2, UniProt Q298G6, EC 2.5.1.39
  an all-trans-polyprenyl diphosphate + 4-hydroxybenzoate = a 4-hydroxy-3-(all-trans-polyprenyl)benzoate + diphosphate [RHEA:44504]
  Cofactors: Mg(2+)
  Location: Mitochondrion inner membrane; Multi-pass membrane protein; Matrix side
  Function: Catalyzes the prenylation of para-hydroxybenzoate (PHB) with an all-trans polyprenyl group. Mediates the second step in the final reaction sequence of coenzyme Q (CoQ) biosynthesis, which is the condensation of the polyisoprenoid side chain with PHB, generating the first membrane-bound Q intermediate.
  Evidence for the pathway: by sequence model
Member: Ubiquinone biosynthesis protein COQ4 homolog, mitochondrial, gene GA16732, UniProt Q2LZH7, EC 4.1.1.130
  a 4-hydroxy-3-methoxy-5-(all-trans-polyprenyl)benzoate + H(+) = a 2-methoxy-6-(all-trans-polyprenyl)phenol + CO2 [RHEA:81179]
  Cofactors: Zn(2+)
  Location: Mitochondrion inner membrane; Peripheral membrane protein; Matrix side
  Function: Lyase that catalyzes the C1-decarboxylation of 4-hydroxy-3-methoxy-5-(all-trans-polyprenyl)benzoic acid into 2-methoxy-6-(all-trans-polyprenyl)phenol during ubiquinone biosynthesis.
  Evidence for the pathway: by sequence model
